# MEF2C
Organism: Homo sapiens
Identifier: Q06413
Protein name: Myocyte-specific enhancer factor 2C

Regulation collected from pathway and interaction resources:
1. MAPK7 (Mitogen-activated protein kinase 7) activates MEF2C [HINT, HPRD, HPRD-phos, Lit-BM-17, NCI-PID, PhosphoNetworks, PhosphoPoint, PhosphoSite, REACH, RLIMS-P, Reactome, SIGNOR, SPIKE, SignaLink3, Sparser, Wang, dbPTM, iPTMnet, phosphoELM; PMID 9753748, 9384584, 9069290, 20936779, 10878289, 11238956, 12640115, 22661957, 25689862, 32023850, 16189514, 18988627, 21071413, 23331499]
2. HDAC4 (Histone deacetylase 4) inhibits MEF2C [BioGRID, HINT, HPRD, HuRI, Lit-BM-17, SIGNOR, SPIKE, Wang; PMID 12709441, 10523670, 11279209, 11486037, 11792813, 15964851, 23752268, 11504882, 15743821, 18332106, 10737771]
3. MAPK14 (Mitogen-activated protein kinase 14) activates MEF2C [CancerCellMap, HPRD, HPRD-phos, KEGG, NCI-PID, PhosphoNetworks, PhosphoPoint, PhosphoSite, Reactome, SIGNOR, SPIKE, SignaLink3, Wang, dbPTM, iPTMnet, phosphoELM; PMID 9069290, 10805738, 10330143, 9753748, 9384584, 26660426, 9858528, 21902831, 16189514, 18988627, 23331499]
4. PPP3CB (Serine/threonine-protein phosphatase 2B catalytic subunit beta isoform) activates MEF2C [ACSN, Wang; PMID 11796223, 14627704, 14741051, 15036616, 16648474, 17593948, 17662023, 18235236, 19136967, 19608982, 2550447]
5. EP300 (Histone acetyltransferase p300) activates MEF2C [HINT, HPRD, SIGNOR; PMID 21556048, 9001254, 11062529, 11796223]
6. HDAC5 (Histone deacetylase 5) inhibits MEF2C [HINT, HPRD, SIGNOR; PMID 11279209, 23752268, 10737771, 11062529]
7. HDAC9 (Histone deacetylase 9) inhibits MEF2C [Lit-BM-17, SIGNOR, SPIKE; PMID 20211142, 20936779, 15546868]
8. NOTCH1 (Neurogenic locus notch homolog protein 1) activates MEF2C [HPRD, NetPath, SignaLink3; PMID 10082551, 18988627, 23331499]
9. LTC4S (Leukotriene C4 synthase) activates MEF2C [SignaLink3; PMID 16510869, 23331499]
10. MAPK11 (Mitogen-activated protein kinase 11) activates MEF2C [NCI-PID, Reactome, Wang; PMID 9069290, 9858528]
11. MAPK12 (Mitogen-activated protein kinase 12) activates MEF2C [PhosphoSite, Reactome, Wang; PMID 9069290, 9384584]
12. MYOD1 (Myoblast determination protein 1) activates MEF2C [BioGRID, HINT, Lit-BM-17, Wang; PMID 9418854, 15743821]
13. SMAD3 (SMAD family member 3) activates MEF2C [SignaLink3; PMID 15044954, 23331499]
14. CCNB1 (G2/mitotic-specific cyclin-B1) acts on MEF2C [HPRD, PhosphoSite, REACH, iPTMnet, phosphoELM; PMID 16478538]
15. CCNB1+CDK1 complex inhibits MEF2C [SIGNOR; PMID 16478538]
16. CCND1+CDK4 complex inhibits MEF2C [SIGNOR; PMID 21902831]
17. CDK1 (Cyclin-dependent kinase 1) acts on MEF2C [HPRD, PhosphoPoint, PhosphoSite, REACH, SIGNOR, iPTMnet, phosphoELM; PMID 16478538]
18. CDK4 (Cyclin-dependent kinase 4) inhibits MEF2C [SIGNOR; PMID 21902831]
19. CDK5 (Cyclin-dependent kinase 5) acts on MEF2C [dbPTM; PMID 15340086]
20. CREBBP (Histone lysine acetyltransferase CREBBP) activates MEF2C [SIGNOR; PMID 11062529]
21. CREBBP+EP300 complex activates MEF2C [SIGNOR; PMID 11062529]
22. CSNK2A1 (Casein kinase II subunit alpha) activates MEF2C [HPRD, HPRD-phos, PhosphoPoint, PhosphoSite, RLIMS-P, SIGNOR, iPTMnet, phosphoELM; PMID 8663403]
23. CSNK2A2 (Casein kinase II subunit alpha') acts on MEF2C [HPRD, PhosphoPoint, PhosphoSite, phosphoELM; PMID 8663403]
24. GATA4 (Transcription factor GATA-4) activates MEF2C [Cui2007, HPRD, Wang; PMID 10790371]
25. GRIP1 (Glutamate receptor-interacting protein 1) activates MEF2C [SIGNOR; PMID 11062529]
26. HABP4 (Intracellular hyaluronan-binding protein 4) inhibits MEF2C [SIGNOR; PMID 15862299]
27. HIPK2 (Homeodomain-interacting protein kinase 2) inhibits MEF2C [SIGNOR; PMID 23620283]
28. KAT2B (Histone acetyltransferase KAT2B) activates MEF2C [SIGNOR; PMID 11062529]
29. MAML1 (Mastermind-like protein 1) activates MEF2C [SIGNOR; PMID 16510869]
30. MARK3 (MAP/microtubule affinity-regulating kinase 3) acts on MEF2C [PhosphoSite, Sparser; PMID 29431698]
31. MYLK2 (Myosin light chain kinase 2, skeletal/cardiac muscle) activates MEF2C [PhosphoSite, SIGNOR, iPTMnet; PMID 21556048]
32. MYLK3 (Myosin light chain kinase 3) activates MEF2C [PhosphoSite, SIGNOR, iPTMnet; PMID 21556048]
33. PRKACA (cAMP-dependent protein kinase catalytic subunit alpha) acts on MEF2C [phosphoELM; PMID 15735306]
34. RPS6KA2 (Ribosomal protein S6 kinase alpha-2) acts on MEF2C [phosphoELM; PMID 17630987]
35. RPS6KA3 (Ribosomal protein S6 kinase alpha-3) acts on MEF2C [REACH, RLIMS-P, Sparser, iPTMnet, phosphoELM; PMID 17630987]
36. SMAD2 (SMAD family member 2) activates MEF2C [HPRD, NetPath, SPIKE, Wang; PMID 11160896]
37. Signalling regulators without a cited paper, each activates MEF2C: AKT1 [PhosphoNetworks, Wang]; CAMK1 [Cui2007, Wang]; E2F1, E2F2, E2F3, FOXH1, MAPK13, NKX2-5, PPP3CA, PPP3CC, RB1, SMAD4, TFDP1, VEGFA [Wang]; MAPK1 [HPRD, Wang, phosphoELM]
38. Signalling regulators without a cited paper, each inhibits MEF2C: ESRRA, HDAC3, NCOR2, UBE2I [Wang]
39. Signalling regulators without a cited paper, each acts on MEF2C: MAPK10, MAPK15, MAPK3, MAPK4, MAPK6, MAPK8, MAPK9, NLK [HPRD, phosphoELM]
40. ISL1 (Insulin gene enhancer protein ISL-1) induces transcription of MEF2C [ExTRI, NTNU.Curated, Pavlidis2021, TRRUST, DoRothEA confidence D; PMID 15253934, 15843409, 23152444, 24147056]
41. AR (Androgen receptor) induces transcription of MEF2C [ExTRI, HTRIdb, NTNU.Curated; PMID 23598283, 20610535]
42. GATA4 (Transcription factor GATA-4) induces transcription of MEF2C [ExTRI, NTNU.Curated, Pavlidis2021; PMID 15253934, 15843409]
43. FOXH1 (Forkhead box protein H1) induces transcription of MEF2C [GOA; PMID 15363409]
44. FOXJ3 (Forkhead box protein J3) induces transcription of MEF2C [ExTRI, GEREDB, NTNU.Curated, SIGNOR; PMID 19914232]
45. FOXP3 (Forkhead box protein P3) regulates transcription of MEF2C [HTRIdb; PMID 20554955]
46. GFI1B (Zinc finger protein Gfi-1b) inhibits (majority of sources) or activates MEF2C [Pavlidis2021, ReMap, SIGNOR, TRRUST, DoRothEA confidence A; PMID 21261500]
47. HDAC7 (Histone deacetylase 7) represses transcription of MEF2C [TRRUST; PMID 11585834]
48. HEY1 (Hairy/enhancer-of-split related with YRPW motif protein 1) represses transcription of MEF2C [SIGNOR; PMID 19917614]
49. HIPK2 (Homeodomain-interacting protein kinase 2) represses transcription of MEF2C [TRRUST; PMID 23620283]
50. HOXA10 (Homeobox protein Hox-A10) represses transcription of MEF2C [SIGNOR; PMID 21261500]
51. HOXA9 (Homeobox protein Hox-A9) represses transcription of MEF2C [ReMap, SIGNOR, DoRothEA confidence D; PMID 21261500]
52. JAZF1 (Juxtaposed with another zinc finger protein 1) represses transcription of MEF2C [Pavlidis2021; PMID 26101156]
53. LYL1 (Protein lyl-1) induces transcription of MEF2C [Pavlidis2021, ReMap, SIGNOR, DoRothEA confidence D; PMID 21261500]
54. MECP2 (Methyl-CpG-binding protein 2) represses transcription of MEF2C [SIGNOR; PMID 18511691]
55. MEF2C (Myocyte-specific enhancer factor 2C) induces transcription of MEF2C [ExTRI, NTNU.Curated, ReMap, DoRothEA confidence D; PMID 21954104]
56. MYCN (N-myc proto-oncogene protein) represses transcription of MEF2C [Pavlidis2021, SIGNOR; PMID 21261500]
57. NKX2-5 (Homeobox protein Nkx-2.5) inhibits (majority of sources) or activates MEF2C [SIGNOR, TRRUST, DoRothEA confidence D; PMID 21261500]
58. NRL (Neural retina-specific leucine zipper protein) induces transcription of MEF2C [ExTRI, NTNU.Curated; PMID 21849497]
59. SIRT1 (NAD-dependent protein deacetylase sirtuin-1) induces transcription of MEF2C [GOA; PMID 25526086]
60. STAT5A (Signal transducer and activator of transcription 5A) represses transcription of MEF2C [Pavlidis2021, ReMap, SIGNOR, DoRothEA confidence D; PMID 21261500]
61. STAT5B (Signal transducer and activator of transcription 5B) represses transcription of MEF2C [Pavlidis2021; PMID 21261500]
62. TAL1 (T-cell acute lymphocytic leukemia protein 1) induces transcription of MEF2C [PAZAR, Pavlidis2021, ReMap, SIGNOR, DoRothEA confidence B; PMID 21261500]
63. TBX20 (T-box transcription factor TBX20) induces transcription of MEF2C [ExTRI, NTNU.Curated; PMID 15843409]
64. TWIST1 (Twist-related protein 1) induces transcription of MEF2C [ExTRI, NTNU.Curated; PMID 9450935]
65. hsa-miR-135b-5p targets the mRNA of MEF2C [miRTarBase; PMID 26184978]
66. hsa-miR-21 targets the mRNA of MEF2C [miRTarBase; PMID 21170291]
67. hsa-miR-214 targets the mRNA of MEF2C [miRTarBase; PMID 27796324]
68. hsa-miR-223-3p targets the mRNA of MEF2C [miR2Disease, miRTarBase; PMID 18278031]
69. hsa-miR-23a-3p targets the mRNA of MEF2C [miRTarBase; PMID 26897085]
70. hsa-miR-638 targets the mRNA of MEF2C [miRTarBase; PMID 32186750]
71. Phosphorylation at Thr20 by PRKACA [KEA; PMID 15735306]
72. Phosphorylation at Ser59 by CSNK2A1 [HPRD, KEA, RLIMS-P, SIGNOR, phosphoELM; PMID 8663403]; CSNK2A2 [HPRD, KEA, phosphoELM; PMID 8663403]
73. Phosphorylation at Thr80 by MYLK2 [PhosphoSite, SIGNOR; PMID 21556048]; MYLK3 [PhosphoSite, SIGNOR; PMID 21556048]
74. Phosphorylation at Ser192 by RPS6KA2 [phosphoELM; PMID 17630987]; RPS6KA3 [KEA, REACH, RLIMS-P, Sparser; PMID 17630987]
75. Phosphorylation at Ser210 by RPS6KA3 [phosphoELM]
76. Phosphorylation at Ser222 by MARK3 [PhosphoSite, Sparser; PMID 29431698]
77. Phosphorylation at Thr293 by MAPK14 [HPRD, KEA, NCI-PID, PhosphoNetworks, PhosphoSite, Reactome, SIGNOR, dbPTM, phosphoELM; PMID 10805738, 9069290, 9858528, 9384584]
78. Phosphorylation at Thr300 by MAPK14 [HPRD, KEA, NCI-PID, PhosphoNetworks, PhosphoSite, Reactome, SIGNOR, dbPTM, phosphoELM; PMID 9069290, 9858528, 9384584]
79. Phosphorylation at Thr303 by MAPK14 [HPRD, PhosphoSite, phosphoELM]
80. Phosphorylation at Thr310 by MAPK14 [HPRD, PhosphoSite, phosphoELM]
81. Phosphorylation at Ser387 by MAPK7 [HPRD, KEA, NCI-PID, PhosphoSite, REACH, RLIMS-P, SIGNOR, Sparser, phosphoELM; PMID 9384584, 9069290, 10878289, 11238956, 12640115, 22661957, 25689862, 32023850]; MAPK14 [HPRD, KEA, PhosphoSite, SIGNOR; PMID 9069290, 9384584, 9858528]; MAPK12 [KEA; PMID 9069290, 9384584]
82. Phosphorylation at Ser396 by CDK5 [dbPTM; PMID 15340086]; CDK1 [HPRD, KEA, PhosphoSite, REACH, SIGNOR; PMID 16478538]; CCNB1 [HPRD, KEA, PhosphoSite, REACH, SIGNOR; PMID 16478538]
83. Phosphorylation at Ser397 by MAPK7 [HPRD, phosphoELM]; MAPK14 [HPRD, phosphoELM]; MAPK3 [HPRD, phosphoELM]; MAPK1 [HPRD, phosphoELM]; MAPK6 [HPRD, phosphoELM]; MAPK4 [HPRD, phosphoELM]; MAPK15 [HPRD, phosphoELM]; MAPK8 [HPRD, phosphoELM]; MAPK9 [HPRD, phosphoELM]; MAPK10 [HPRD, phosphoELM]; NLK [HPRD, phosphoELM]
84. Phosphorylation at Ser406 by CDK1 [HPRD, PhosphoSite, phosphoELM]; CCNB1 [HPRD, PhosphoSite, phosphoELM]
85. Phosphorylation at Ser419 by MAPK7 [PhosphoNetworks, dbPTM; PMID 9069290, 9384584]
86. Phosphorylation at Ser429 by MAPK7 [PhosphoSite]; MAPK14 [PhosphoSite]
87. Binding partners, no direction known: COPS5 [SPIKE; PMID 20936779]; ELSPBP1 [Cui2007, Wang]; EPAS1 [SPIKE; PMID 20936779]; EPHB2 [KEGG]; MAPK4 [KEGG]; MEF2C [HINT, HPRD; PMID 10835359, 11744164, 12130539]; MLC1 [Cui2007, Wang]; NFATC1 [Cui2007, Wang]; NOTCH2 [SPIKE, Wang; PMID 10082551]; SP1 [HPRD, Lit-BM-17; PMID 9748305]; SPTBN1 [SPIKE; PMID 20936779]; VGLL4 [HPRD, SPIKE; PMID 15140898, 16189514]; YWHAZ [SPIKE; PMID 20936779]

Intercellular roles and location: intracellular, transmembrane
NetPath pathways: B cell receptor (BCR); Brain-derived neurotrophic factor (BDNF); Gastrin; Notch; Oncostatin-M (OSM); Transforming growth factor beta (TGF-beta) receptor
SignaLink pathways: Receptor tyrosine kinase